Organism: Mus musculus

Ligands in cell-cell communication lists:
- Trh (Pro-thyrotropin-releasing hormone): listed by CellChatDB v2, NeuronChatDB; TRH signalling; secreted signaling; KEGG: mmu04080; Neuropeptide

Receptor: Trhr2